Organism: Mus musculus
Source: TRRUST v2
Content: regulatory links found by sentence-based text mining and checked by hand

Activated targets (16):
- Pax4 (paired box 4): PMID 12837760
- Pkhd1 (polycystic kidney and hepatic disease 1): PMID 15067314
- Kitl (kit ligand): PMID 17466947
- Cyp3a11 (cytochrome P450, family 3, subfamily a, polypeptide 11): PMID 14599559
- Guca2a (guanylate cyclase activator 2a (guanylin)): PMID 9357824
- Lct (lactase): PMID 16223943
- Cyp7b1 (cytochrome P450, family 7, subfamily b, polypeptide 1): PMID 14599559
- Cyp27a1 (cytochrome P450, family 27, subfamily a, polypeptide 1): PMID 14599559
- Cyp2c29 (cytochrome P450, family 2, subfamily c, polypeptide 29): PMID 14599559
- Cyp1a2 (cytochrome P450, family 1, subfamily a, polypeptide 2): PMID 14599559
- Cyp2e1 (cytochrome P450, family 2, subfamily e, polypeptide 1): PMID 14599559
- Slc6a19 (solute carrier family 6 (neurotransmitter transporter), member 19): PMID 24121511
- Bcl6 (B cell leukemia/lymphoma 6): PMID 26214740
- Slco1b2 (solute carrier organic anion transporter family, member 1b2): PMID 11483603, 15322262, 19181614
- Pck1 (phosphoenolpyruvate carboxykinase 1, cytosolic): PMID 7935427
- Rorc (RAR-related orphan receptor gamma): PMID 22039299

Repressed targets (8):
- Cyp8b1 (cytochrome P450, family 8, subfamily b, polypeptide 1): PMID 14599559
- Cyp2d9 (cytochrome P450, family 2, subfamily d, polypeptide 9): PMID 14599559
- Cyp2b10 (cytochrome P450, family 2, subfamily b, polypeptide 10): PMID 14599559
- Cyp39a1 (cytochrome P450, family 39, subfamily a, polypeptide 1): PMID 14599559
- Prdm1 (PR domain containing 1, with ZNF domain): PMID 26214740
- Il17a (interleukin 17A): PMID 21935461
- Cyp2a5 (cytochrome P450, family 2, subfamily a, polypeptide 5): PMID 14599559
- Cyp7a1 (cytochrome P450, family 7, subfamily a, polypeptide 1): PMID 14599559

Targets, direction not stated (5):
- Soat2 (sterol O-acyltransferase 2): PMID 15961790
- Glb1 (galactosidase, beta 1): PMID 10677375
- Mgam (maltase-glucoamylase): PMID 20425755
- Crp (C-reactive protein, pentraxin-related): PMID 21176092
- Cldn2 (claudin 2): PMID 11934881

Transcription factor: Hnf1a (HNF1 homeobox A)
